ILV2 (SGD:S000004714)
Organism: Saccharomyces cerevisiae S288C
Type: Gene Ontology causal activity model

Annotated activities:
- ILV2 has acetolactate synthase activity [PMID 10213630]
- ILV2 has flavin adenine dinucleotide binding [PMID 15709745]
- ILV2 acts in branched-chain amino acid biosynthetic process [PMID 2406721]
Other statements:
- ILV2 (located in mitochondrion) [PMID 24769239]
- ILV2 (part of acetolactate synthase complex) [PMID 10213630]